Regulon: IolR regulon
Organism: Bacillus clausii KSM-K16
Source: RegPrecise 3
Regulator type: Transcription factor
Regulation mode: repressor
Size: 10 genes in 2 operons
Method: comparative genomics reconstruction; positions are relative to the first gene's start codon
Biological process: Inositol utilization
Effector: 2-deoxy-5-keto-D-gluconate 6-phosphate
Regulator family: DeoR
Regulator locus tag: ABC0421
Regulog: IolR - Bacillales

Regulated operons:
Operon iolA-iolB-iolC-iolD-iolE-iolG-iolJ-iolX-ABC0430
  Site: TAACCAACAAATGATCAAAAAG at -66 (score 5.9)
  iolA (ABC0422): Methylmalonate-semialdehyde dehydrogenase (EC 1.2.1.27)
  iolB (ABC0423): 5-deoxy-glucuronate isomerase (EC 5.3.1.-)
  iolC (ABC0424): 5-keto-2-deoxygluconokinase (EC 2.7.1.92)
  iolD (ABC0425): 3D-(3,5/4)-trihydroxycyclohexane-1,2-dione hydrolase
  iolE (ABC0426): Inosose dehydratase (EC 4.2.1.44)
  iolG (ABC0427): Myo-inositol 2-dehydrogenase 1 (EC 1.1.1.18)
  iolJ (ABC0428): 5-keto-2-deoxy-D-gluconate-6 phosphate aldolase (EC 4.1.2.29)
  iolX (ABC0429): Scyllo-inositol dehydrogenase (EC 1.1.1.-)
  ABC0430: Na+:myo-inositol cotransporter
Operon iolR
  Site: CTTTTTGATCATTTGTTGGTTA at -160 (score -2)
  iolR (ABC0421): Transcriptional regulator of myo-inositol utilization, DeoR family
